# GALECTIN
Organism: Homo sapiens
Source: CellChatDB, pathway

Members (5):
- CD44, HAVCR2, LGALS9, P4HB, PTPRC